MNXR203178: reaction in the MetaNetX namespace

Reaction: diphosphate (MNXM11) + gamma-eudesmol (MNXM54301) = (2E,6E)-farnesyl diphosphate (MNXM1363833) + H2O (WATER)
Mass and charge balanced.
Compounds:
- diphosphate (MNXM11; chebi:33019), HO7P2, charge -3, SMILES [H]OP(=O)([O-])OP(=O)([O-])[O-]
- gamma-eudesmol (MNXM54301; chebi:62513), C15H26O, charge 0, SMILES CC1=C2C[C@H](C(C)(C)O)CC[C@@]2(C)CCC1
- (2E,6E)-farnesyl diphosphate (MNXM1363833; chebi:175763), C15H25O7P2, charge -3, SMILES CC(C)=CCC/C(C)=C/CC/C(C)=C/COP(=O)([O-])OP(=O)([O-])[O-]
- H2O (WATER; mnx:WATER), H2O, charge 0, SMILES [H]O[H]

The same reaction in each source database:
- Rhea 80407: (2E,6E)-farnesyl diphosphate + H2O = gamma-eudesmol + diphosphate
